Target: MRPL54
Organism: Homo sapiens
Identifier: Q6P161
Protein name: Large ribosomal subunit protein mL54

Regulation collected from pathway and interaction resources:
- Binding partners, no direction known: MRPL11 [HINT, HuRI; PMID 28892042, 30962385, 32737313, 32812867, 33243891, 33602856, 33910005, 34127662, 34135318, 34135319, 34135320, 34315873, 34609277, 35676484, 37141370, 37503168, 38042949]

Intercellular roles and location: intracellular